Pathway figure: Sonic hedgehog signaling pathway
Paper: Genetic Variations in the Sonic Hedgehog Pathway Affect Clinical Outcomes in Non-muscle–invasive Bladder Cancer. Meng Chen, et al. Cancer Prev Res (Phila). ;3(10):1235-1245. PMC2955764, F1
Possible Homo sapiens genes, matched automatically to the figure's text: SHH, SMO, HHIP, SUFU, STK36
